A compound

Properties
- Formula: C35H34MgN4O6
- Exact mass: 630.2329
- Mol weight: 630.97

Reactions
- Bacteriochlorophyllide a <=> this compound (R09056)
- this compound + Geranylgeranyl diphosphate <=> Geranylgeranyl bacteriochlorophyllide b + Diphosphate (R11517, EC 2.5.1.133)

Pathways
- Porphyrin metabolism (map00860)

This compound is Bacteriochlorophyllide b.
KEGG compound C18156

Cross-references
- PubChem: 96024373
